7alpha,12alpha-Dihydroxy-3-oxochol-4-enoate
KEGG compound C15568

Properties:
* Formula: C24H36O5
* Exact mass: 404.2563
* Mol weight: 404.5396

Reactions:
* 7alpha,12alpha-Dihydroxy-3-oxochol-4-enoate <=> 12alpha-Hydroxy-3-oxochola-4,6-dienoate + H2O (R07318, EC 4.2.1.106)

Classification:
* Lipids > ST  Sterol lipids > ST04 Bile acids and derivatives > ST0401 C24 bile acids, alcohols, and derivatives

Cross-references:
* PubChem: 17396560
* ChEBI: 49269
* LIPIDMAPS: LMST04010241
* NIKKAJI: J81.648E
